Organism: Rippkaea orientalis (strain PCC 8801 / RF-1) (Cyanothece sp. (strain PCC 8801))

Sub-pathway: sulfite from sulfate
Step 1 of 3: Sulfate adenylyltransferase, gene sat (PCC8801_0556), UniProt B7JVS6, EC 2.7.7.4
  sulfate + ATP + H(+) = adenosine 5'-phosphosulfate + diphosphate [RHEA:18133]
  Evidence for the pathway: by sequence model
Step 2 of 3: Adenylyl-sulfate kinase, gene cysC (PCC8801_3998), UniProt B7K5B1, EC 2.7.1.25
  adenosine 5'-phosphosulfate + ATP = 3'-phosphoadenylyl sulfate + ADP + H(+) [RHEA:24152]
  Evidence for the pathway: by sequence model

Pathway: hydrogen sulfide biosynthesis (sulfur metabolism) in Rippkaea orientalis (strain PCC 8801 / RF-1) (Cyanothece sp. (strain PCC 8801)).
